EC 3.4.14.5: dipeptidyl-peptidase IV (BRENDA) (part 4 of 33)
Reaction: release of an N-terminal dipeptide, Xaa-Yaa-/-Zaa-, from a polypeptide, preferentially when Yaa is Pro, provided Zaa is neither Pro nor hydroxyproline
Substrates and products in Homo sapiens: glucose-dependent insulinotropic peptide + H2O -> ? [Moore 2008]; neuropeptide Y + H2O -> ? [Moore 2008]; peptide YY + H2O -> ? [Moore 2008]; pituitary adenylate cyclase activating peptide + H2O -> ? [Moore 2008]; Gly-L-Pro-p-nitroanilide + H2O -> L-Lys-L-Pro + p-nitroaniline [Tang 2009]; L-Ala-L-Pro-p-nitroanilide + H2O -> L-Ala-L-Pro + p-nitroaniline [Tang 2009]; L-Arg-L-Pro-p-nitroanilide + H2O -> L-Arg-L-Pro + p-nitroaniline [Tang 2009]; L-Asn-L-Pro-p-nitroanilide + H2O -> L-Asn-L-Pro + p-nitroaniline [Tang 2009]; L-Asp-L-Pro-p-nitroanilide + H2O -> L-Asp-L-Pro + p-nitroaniline (least preferred substrate) [Tang 2009]; L-Glu-L-Pro-p-nitroanilide + H2O -> L-Glu-L-Pro + p-nitroaniline [Tang 2009]; L-Leu-L-Pro-p-nitroanilide + H2O -> L-Leu-L-Pro + p-nitroaniline [Tang 2009]; L-Lys-L-Pro-p-nitroanilide + H2O -> L-Lys-L-Pro + p-nitroaniline [Tang 2009]; L-Lys-L-Pro-p-nitroanilide + H2O -> L-Lys-L-Pro + p-nitroaniline (most preferred substrate) [Tang 2009]; L-Met-L-Pro-p-nitroanilide + H2O -> L-Met-L-Pro + p-nitroaniline [Tang 2009]; L-Ser-L-Pro-p-nitroanilide + H2O -> L-Ser-L-Pro + p-nitroaniline [Tang 2009]; no endopeptidase or tripeptidase activity is detected for DPP9, tested against Z-Gly-L-Pro-p-nitroanilide, L-Ala-L-Ala-L-Ala-p-nitroanilide, and L-Ala-L-Ala-L-Pro-p-nitroanilide [Tang 2009]; Gly-L-Pro-7-amido-4-methylcoumarin + H2O -> Gly-L-Pro + 7-amino-4-methylcoumarin [Matsuyama-Yokono 2008, Ammirati 2009, Fukushima 2008b, Garcia-Soria 2008, Dai 2008, Gallwitz 2008, Serra 2008, Boschmann 2009, Forssmann 2008, Someya 2008, Wang 2009, Sharma 2013]; BRI peptide (1-23) + H2O -> ? [Jost 2009]; Gly-L-Pro-4-nitroanilide -> Gly-L-Pro + 4-nitroaniline [Jost 2009, Hu 2009, Gallwitz 2008, Kuehlmann 2009]; L-Arg-L-Pro-7-amido-4-methylcoumarin + H2O -> L-Arg-L-Pro + 7-amino-4-methylcoumarin [Eckhardt 2008]; L-Glu-L-Pro-4-nitroanilide -> L-Glu-L-Pro + 4-nitroaniline [Eckhardt 2008]; L-Ala-L-Pro-7-amido-4-methylcoumarin + H2O -> L-Ala-L-Pro + 7-amino-4-methylcoumarin [Christopher 2008, Lee 2008, Zhang 2012]; L-Ala-L-Pro-4-nitroanilide -> L-Ala-L-Pro + 4-nitroaniline [Connolly 2008, Pentzien 2008]; H-Ala-L-Pro-7-amido-4-methylcoumarin + H2O -> H-Ala-L-Pro + 7-amino-4-methylcoumarin [Thomas 2008]; Gly-L-Pro-4-nitroanilide + H2O -> Gly-L-Pro + 4-nitroaniline [Lim 2009, Kajiyama 2010, Al-masri 2009, Beesley 2009]; B-type natriuretic peptide (1-32) + H2O -> B-type natriuretic peptide (3-32) + L-Ser-L-Pro (DPP IV removes the two amino terminal amino acids (Ser-Pro) from B-type natriuretic peptide (1-32) to produce B-type natriuretic peptide (3-32)) [Vanderheyden 2009]
Substrates and products in Homo sapiens: B-type natriuretic propeptide (1-108) + H2O -> B-type natriuretic propeptide (3-306) + ? [Vanderheyden 2009]; the substrate specificity of DPP IV is not that strict and cleavage after the penultimate Ser, Gly, Thr, Val, and Leu has also been observed [Vanderheyden 2009]; N-terminal B-type natriuretic propeptide (1-76) + H2O -> N-terminal B-type natriuretic propeptide (3-76) + ? [Vanderheyden 2009]; L-Asp-L-Pro-6-aminoquinolide + H2O -> L-Asp-L-Pro + 6-aminoquinoline [Diez-Torrubia 2010]; L-Val-L-Ala-L-Val-L-Pro + H2O -> ? [Diez-Torrubia 2010]; L-Val-L-Pro-6-aminoquinolide + H2O -> L-Val-L-Pro + 6-aminoquinoline [Diez-Torrubia 2010]; L-Val-L-Pro-doxorubicin + H2O -> L-Val-L-Pro + doxorubicin [Diez-Torrubia 2010]; L-Val-L-Pro-L-Val-L-Pro-Ara-A + H2O -> L-Val-L-Pro + L-Val-L-Pro-Ara-A [Diez-Torrubia 2010]; L-Val-L-Pro-L-Val-L-Pro-beta-D-arabinofuranosyladenosine + H2O -> L-Val-L-Pro-L-Val-L-Pro + beta-D-arabinofuranosyladenosine [Diez-Torrubia 2010]; L-Val-L-Pro-L-Val-L-Pro-beta-D-arabinofuranosylcytosine + H2O -> L-Val-L-Pro-L-Val-L-Pro + beta-D-arabinofuranosylcytosine [Diez-Torrubia 2010]; L-Ala-L-Pro 4-nitroanilide + H2O -> L-Ala-L-Pro + 4-nitroaniline [Wu 2012]; 4-(glycyl-L-prolyl hydrazido)-N-hexyl-1,8-naphthalimide + H2O -> ? [Dimitrova 2012]; glycyl-L-prolyl-4-nitroanilide + H2O -> Gly-L-Pro + 4-nitroaniline [Dimitrova 2012]
Activators (+) in Homo sapiens: Gly (activates) [Kojima 1980, Shibuya-Saruta 1996]; Gly (optimal concentration: 100 mM) [Kojima 1980]; Gln (activates) [Shibuya-Saruta 1996]; Glu (activates) [Shibuya-Saruta 1996]; Gly-X dipeptides (enhance activity) [Shibuya-Saruta 1996]; glycine methylesters (activates) [Shibuya-Saruta 1996]; Ser (activates) [Shibuya-Saruta 1996]; Phospholipid (activates) [Chikuma 1990]; glucose (increases enzyme expression in glucose-treated glomerular endothelial cells, glucose effect on the enzyme is probably responsible for the reduction of glucagon-like peptide-1 in type II diabetic patients) [Pala 2003]; CCL11 application leads to an up-regulation of DPPIV, which is not associated with negative feedback inhibition via DPPIV-cleaved CCL11(3-74) [Forssmann 2008]
Inhibitors (-) in Homo sapiens: N-Ala-Pro-O-(4-nitrobenzoyl)hydroxylamine [Hegen 1990, Schön 1991]; diisopropyl fluorophosphate [Schön 1984, Saison 1983, Püschel 1982, Kojima 1980, De Meester 1992, Chikuma 1990]; 2-mercaptoethanol [Püschel 1982, Malik 2003]; bis-(4-nitrophenylphosphate) [Püschel 1982]; Zn2+ (1 mM) [Püschel 1982]; Cd2+ (CdCl2) [Shibuya-Saruta 1996]; Diprotin A [Shibuya-Saruta 1996, De Meester 1992, Oefner 2003, Leiting 2003, Campbell 2008, Campbell 2007b, Christopherson 2007]; Hg2+ (HgCl2) [Shibuya-Saruta 1996]; Leu [Shibuya-Saruta 1996]; Lys [Shibuya-Saruta 1996]; Met [Shibuya-Saruta 1996]; PCMB [Shibuya-Saruta 1996, De Meester 1992]; SrCl2 [Shibuya-Saruta 1996]; Zn2+ (ZnCl2) [Shibuya-Saruta 1996]; therapeutical perspectives for dipeptidyl peptidase IV inhibitors [Augustyns 1999]; dipeptide-derived diphenyl phosphonate esters (mechanism-based inhibitors. Formation of a fairly weak initial complex, followed by a slow irreversible inactivation. Due to their stability and the irreversible nature of the inhibition, the diphenyl phosphonate ester promise to be useful tools in the continuing investigation of the physiological function of the dipeptidyl peptidase IV) [Lambeir 1996]; 3,4-dichloroisocoumarin [De Meester 1992]; benzyloxycarbonyl-Pro-prolinal [De Meester 1992]; Cd2+ [De Meester 1992]; Co2+ [De Meester 1992]; Cu2+ [De Meester 1992]; Hg2+ [De Meester 1992]; Mn2+ [De Meester 1992]; N-(H-Phe-Pro-)-O-(4-nitrobenzoyl)hydroxylamine hydrochloride (irreversible) [De Meester 1992]; phenylmethylsulfonyl fluoride [De Meester 1992]; Zn2+ [De Meester 1992]; epsilon-(4-nitrobenzyloxycarbonyl)-L-Lys thiazolidide [Schön 1991]; N-(4-nitrobenzyloxycarbonyl)-L-Ile thiazolidide [Schön 1991]; peptides (diacylhydroxylamine derivatives of Xaa-Pro or Xaa-Ala peptides. Different oligopeptides with N-terminal Xaa-Pro-sequences) [Schön 1991]; 1-[([2-[(5-iodopyridin-2-yl)amino]-ethyl]amino)-acetyl]-2-cyano(S)-pyrrolidine (competitive) [Oefner 2003]; 2-cyanopyrrolidines [Oefner 2003]; alpha-amino boronic acid analogues of pyrrolidides [Oefner 2003]; alpha-amino boronic acid analogues of thiazolidides [Oefner 2003]; diaryl phosphonates [Oefner 2003]; Diprotin B [Oefner 2003, Malik 2003]; pyrrolidine-carbonitrile derivatives [Oefner 2003]; N-terminal nonapeptide of HIV-1 Tat protein (wild-type is a strong inhibitor, mutant exchange variants Ile5 and Leu6 show highly reduced inhibitory activity, replacement of Asp2 with Gly or Lys lead to enhanced inhibitory potency compared to the wild-type peptide, study of structure-function relationship) [Mrestani-Klaus 2000]
Inhibitors (-) in Homo sapiens: Lys[benzyloxycarbonyl(NO2)]-thiazolidide [Kaehne 2000]; isoleucyl-(2)-cyanopyrrolidine [Baer 2003]; isoleucyl-thiazolidine [Baer 2003]; 1-(L-alanyl)pyrrolidine (reversible) [Lambeir 2003]; 1-(L-cyclohexylalanyl)piperidine (reversible) [Lambeir 2003]; 1-(L-cyclohexylalanyl)pyrrolidine (reversible) [Lambeir 2003]; 1-(L-isoleucyl)-1,2,5,6-tetrahydropyridine (reversible) [Lambeir 2003]; 1-(L-isoleucyl)-3(R,S)-azidopyrrolidine (reversible) [Lambeir 2003]; 1-(L-isoleucyl)-3(R,S)-chloropyrrolidine (reversible) [Lambeir 2003]; 1-(L-isoleucyl)-3(R,S)-hydroxypyrrolidine (reversible) [Lambeir 2003]; 1-(L-isoleucyl)-3-pyrroline (reversible) [Lambeir 2003]; 1-(L-isoleucyl)hexamethyleneimine (reversible) [Lambeir 2003]; 1-(L-isoleucyl)piperidine (reversible) [Lambeir 2003]; 1-(L-isoleucyl)pyrrolidine (reversible) [Lambeir 2003]; 1-(L-lysyl)piperidine (reversible) [Lambeir 2003]; 1-(L-lysyl)pyrrolidine (reversible) [Lambeir 2003]; 1-(L-phenylalanyl)pyrrolidine (reversible) [Lambeir 2003]; 1-(L-prolyl)pyrrolidine (reversible) [Lambeir 2003]; 1-(L-tyrosyl)pyrrolidine (reversible) [Lambeir 2003]; 1-(L-valyl)pyrrolidine (reversible) [Lambeir 2003]; bis(4-acetamidophenyl) 1-((S)-prolyl)pyrrolidine-2(R,S)-phosphonate (i.e. AB192) [Lambeir 2003]; bis(4-[(ethoxycarbonyl)-methylaminocarbonyl]-phenyl) 1-((S)-prolyl)pyrrolidine-2-(R,S)-phosphonate (i.e. AB207) [Lambeir 2003]; Ile-Pro (competitive) [Stoeckel-Maschek 2003]; Ile-pyrrolidide (competitive) [Stoeckel-Maschek 2003]; Ile-thiazolidide (competitive) [Stoeckel-Maschek 2003]; Nepsilon-nitrobenzyloxycarbonyl-Lys-Pro (competitive) [Stoeckel-Maschek 2003]; Nepsilon-nitrobenzyloxycarbonyl-Lys-pyrrolidide (competitive) [Stoeckel-Maschek 2003]; Nepsilon-nitrobenzyloxycarbonyl-Lys-thiazolidide (competitive) [Stoeckel-Maschek 2003]; Phe-Pro-PSI[P(OEt)2] (diastereomeric mixture, competitive) [Stoeckel-Maschek 2003]; Trp-Pro (linear mixed-type) [Stoeckel-Maschek 2003]; Trp-pyrrolidide (competitive) [Stoeckel-Maschek 2003]; Trp-thiazolidide (competitive) [Stoeckel-Maschek 2003]; Ala-cyanopyrrolidide [Malik 2003]; bestatin [Malik 2003]; diprotinin A [Malik 2003, Busek 2004]; Ile-pyridine [Malik 2003]; Ile-thiazolidide [Malik 2003]; Ngamma-(2,2,5,7,8-pentamethylchroman-6-sulfonyl)-L-Arg-cyanopyrrolidine [Malik 2003]; cyclohexylglycine thiazolidide [Leiting 2003]; Ile cyanothiazolidide [Leiting 2003]; Lys piperidide [Leiting 2003]; Lys thiazolidide [Leiting 2003]; threo-Ile thiazolidide [Leiting 2003]; Val pyrrolidide [Leiting 2003]
Inhibitors (-) in Homo sapiens: Val thiazolidide [Leiting 2003]; Lys-pyrrolidide [Rosenblum 2003]; di{4-[(erythrocarbonyl)methylaminoacrbonyl]-phenyl} 1-((S)-prolyl)pyrrolidine-2(R,S)-phosphonate (irreversible) [Durinx 2000]; N-isoleucyl-3-fluoro-pyrrolidine (reversible) [Durinx 2000]; Zn2+ (competitive) [Durinx 2000]; human HIV-1 Gly3-Tat(1-9) peptide (amino acid sequence MDGVDPNIE, parabolic mixed type inhibition) [Lorey 2003]; human HIV-1 Ile3-Tat(1-9) peptide (amino acid sequence MDIVDPNIE, parabolic mixed type inhibition) [Lorey 2003]; human HIV-1 Lys2-Tat(1-9) peptide (amino acid sequence MKPVDPNIE, linear mixed type inhibition) [Lorey 2003]; human HIV-1 Tat protein (viral protein, inhibits the enzyme activity and cell proliferation) [Lorey 2003]; human HIV-1 Tat(1-9) peptide (amino acid sequence MDPVDPNIE, N-terminal peptide of the viral Tat protein, inhibits the enzyme activity and cell proliferation, parabolic mixed type inhibition) [Lorey 2003]; human HIV-1 Trp1-Tat(1-9) peptide (amino acid sequence WDPVDPNIE, parabolic mixed type inhibition) [Lorey 2003]; human HIV-1 Trp2-Tat(1-9) peptide (amino acid sequence MWPVDPNIE, linear mixed type inhibition) [Lorey 2003]; interleukin-2 peptide Met-IL-2(1-12) (amino acid sequence MAPTSSSTKKTQL, linear mixed type inhibition) [Lorey 2003]; interleukin-2 peptide Met-TRp1-IL-2(1-8) (amino acid sequence MWPTSSSTK, competitive inhibition) [Lorey 2003]; Met-Trp-Pro (competitive inhibition) [Lorey 2003]; Met-Trp-Val (linear-mixed type inhibition) [Lorey 2003]; Met-Trp1-G-CSF(1-8) peptide (amino acid sequence MWPLGPASS, G-CSF is the granulocyte colony stimulating factor, linear mixed type inhibition) [Lorey 2003]; Pro-Pro-[OPh-4 Cl]2 (irreversible) [Lorey 2003]; thromboxane A2 receptor peptide TXA2-R(1-9) (N-terminal MWP sequence motif MWPNGSSLG, potent competitive inhibitor, possibly functionally involved in antigen presentation by inhibiting T-cell expressed enzyme) [Lorey 2003]; Trp2,Ile3-Tat(1-9) peptide (amino acid sequence MWIVDPNIE, competitive inhibition) [Lorey 2003]; alpha/beta-hydrolase domain and beta-propeller domain both participate in inhibitor binding [Rasmussen 2003]; valine-pyrrolidine [Rasmussen 2003]; Ile-Pro-Ile (i.e. diprotin A, inhibition mechanism, binds covalently to Ser630) [Thoma 2003]; NVP-DPP728 [Thoma 2003, Sakashita 2007, Fukushima 2008b, Ahren 2008b]; (1R,3S)-2-[(2S)-2-amino-2-cyclopentylacetyl]-3-ethynylcyclopentanecarbonitrile [Longenecker 2006]; (2S)-1-[(2S)-2-amino-2-cyclopentylacetyl]pyrrolidine-2-carbonitrile [Longenecker 2006]
Inhibitors (-) in Homo sapiens: (2S,5R)-1-[(2S)-2-amino-2-cyclopentylacetyl]-5-prop-1-yn-1-ylpyrrolidine-2-carbonitrile [Longenecker 2006]; 2-([8-(3-aminopiperidin-1-yl)-1,3-dimethyl-2,6-dioxo-1,2,3,6-tetrahydro-7H-purin-7-yl]methyl)benzonitrile [Longenecker 2006]; conformational flexibility of tyr548 is unique among protein family members and may be utilized in drug design to achieve peptidase selectivity [Longenecker 2006]; (2S)-1-L-prolylpyrrolidine-2-carbonitrile (IC50: 2.9 nmol/L) [Sakashita 2006]; 3-((2S,4S)-4-anilino-2-pyrrolidinylcarbonyl)-1,3-thiazolidine (IC50: 147 nmol/L) [Sakashita 2006]; 3-L-prolyl-1,3-thiazolidine (IC50: 538 nmol/L) [Sakashita 2006]; 3-[(2S,4S)-4-(2-chloro-4-cyanophenyl)amino-2-pyrrolidinylcarbonyl]-1,3-thiazolidine (IC50: 18.2 nmol/L) [Sakashita 2006]; 3-[(2S,4S)-4-(2-cyanophenyl)amino-2-pyrrolidinylcarbonyl]-1,3-thiazolidine (IC50: 24.1 nmol/L) [Sakashita 2006]; 3-[(2S,4S)-4-(3,4-dicyanophenyl)amino-2-pyrrolidinylcarbonyl]-1,3-thiazolidine (IC50: 8.4 nmol/L) [Sakashita 2006]; 3-[(2S,4S)-4-(3,4-methylenedioxyphenyl)amino-2-pyrrolidinylcarbonyl]-1,3-thiazolidine (IC50: 29.0 nmol/L) [Sakashita 2006]; 3-[(2S,4S)-4-(3-chloro-4-cyanophenyl)amino-2-pyrrolidinylcarbonyl]-1,3-thiazolidine (IC50: 11.1nmol/L) [Sakashita 2006]; 3-[(2S,4S)-4-(3-chloro-4-methoxyphenyl)amino-2-pyrrolidinylcarbonyl]-1,3-thiazolidine (IC50: 19.9 nmol/L) [Sakashita 2006]; 3-[(2S,4S)-4-(4-aminophenyl)amino-2-pyrrolidinylcarbonyl]-1,3-thiazolidine (IC50: 105 nmol/L) [Sakashita 2006]; 3-[(2S,4S)-4-(4-chlorophenyl)amino-2-pyrrolidinylcarbonyl]-1,3-thiazolidine (IC50: 45.4 nmol/L) [Sakashita 2006]; 3-[(2S,4S)-4-(4-cyanophenyl)amino-2-pyrrolidinylcarbonyl]-1,3-thiazolidine (IC50: 25.2 nmol/L) [Sakashita 2006]; 3-[(2S,4S)-4-(4-methanesulfonylphenyl)amino-2-pyrrolidinylcarbonyl]-1,3-thiazolidine (IC50: 52.3 nmol/L) [Sakashita 2006]; 3-[(2S,4S)-4-(4-nitrophenyl)amino-2-pyrrolidinylcarbonyl]-1,3-thiazolidine (IC50: 19.2 nmol/L) [Sakashita 2006]; 3-[(2S,4S)-4-(5-cyano-2-pyridyl)amino-2-pyrolidinylcarbonyl]-1,3-thiazolidine (IC50: 25.4 nmol/L) [Sakashita 2006]; 3-[(2S,4S)-4-(p-anisidino)-2-pyrrolidinylcarbonyl]-1,3-thiazolidine (IC50: 51.5 nmol/L) [Sakashita 2006]; 6-([(3S,5S)-5-([(2S)-2-cyanopyrrolidin-1-yl]carbonyl)pyrrolidin-3-yl]amino)pyridine-3-carbonitrile (IC50: 0.25 nmol/L) [Sakashita 2006]; 6-([2-((2-[(2S)-2-cyanopyrrolidin-1-yl]-2-oxoethyl)amino)ethyl]amino)pyridine-3-carbonitrile (IC50: 1.4 nmol/L) [Sakashita 2006]; 6-[(2-([2-oxo-2-(1,3-thiazolidin-3-yl)ethyl]amino)ethyl)amino]pyridine-3-carbonitrile (IC50: 270 nmol/L) [Sakashita 2006]

References:
[Hegen 1990] Hegen, M.; Niedobitek, G.; Klein, C.E.; Stein, H.; Fleischer, B. The T cell triggering molecule Tp103 is associated with dipeptidyl aminopeptidase IV activity (1990), J. Immunol., 144, 2908-2914.
[Schön 1984] Schön, E.; Demuth, H.U.; Barth, A.; Ansorge, S. Dipeptidyl peptidase IV of human lymphocytes. Evidence for specific hydrolysis of glycylproline p-nitroanilide in T-lymphocytes (1984), Biochem. J., 223, 255-258.
[Saison 1983] Saison, M.; Verlinden, J.; van Leuven, F.; Cassiman, J.J.; van den Berghe, H. Identification of cell surface dipeptidylpeptidase IV in human fibroblasts (1983), Biochem. J., 216, 177-183.
[Püschel 1982] Püschel, G.; Mentlein, R.; Heymann, E. Isolation and characterization of dipeptidyl peptidase IV from human placenta (1982), Eur. J. Biochem., 126, 359-365.
[Kojima 1980] Kojima, K.; Hama, T.; Kato, T.; Nagatsu, T. Rapid chromatographic purification of dipeptidyl peptidase IV in human submaxillary gland (1980), J. Chromatogr., 189, 233-240.
[Shibuya-Saruta 1996] Shibuya-Saruta, H.; Kasahara, Y.; Hashimoto, Y. Human serum dipeptidyl peptidase IV (DPPIV) and its unique properties (1996), J. Clin. Lab. Anal., 10, 435-440.
[Augustyns 1999] Augustyns, K.; Bal, G.; Thonus, G.; Belyaev, A.; Zhang, X.M.; Bollaert, W.; Lambeir, A.M.; Durinx, C.; Goossens, F.; Haemers, A. The unique properties of dipeptidyl-peptidase IV (DPP IV / CD26) and the therapeutic potential of DPP IV inhibitors (1999), Curr. Med. Chem., 6, 311-327.
[Lambeir 1996] Lambeir, A.M.; Borloo, M.; de Meester, I.; Belyaev, A.; Augustyns, K.; Hendriks, D.; Scharpe, S.; Haemers, A. Dipeptide-derived diphenyl phosphonate esters: mechanism-based inhibitors of dipeptidyl peptidase IV (1996), Biochim. Biophys. Acta, 1290, 76-82.
[De Meester 1992] De Meester, I.; Vanhoof, G.; Hendriks, D.; Demuth, H.U.; Yaron, A.; Scharpe, S. Characterization of dipeptidyl peptidase IV (CD26) from human lymphocytes (1992), Clin. Chim. Acta, 210, 23-24.
[Schön 1991] Schön, E.; Born, I.; Demuth, H.U.; Faust, J.; Neubert, K.; Steinmetzer, T.; Barth, A.; Ansorge, S. Dipeptidyl peptidase IV in the immune system. Effects of specific enzyme inhibitors on activity of dipeptidyl peptidase IV and proliferation of human lymphocytes (1991), Biol. Chem. Hoppe-Seyler, 372, 305-311.
[Chikuma 1990] Chikuma, T.; Hama, T.; Nagatsu, T.; Kumegawa, M.; Kato, T. Purification and properties of dipeptidyl peptidase IV from human urine (1990), Biol. Chem. Hoppe-Seyler, 371, 325-330.
[Oefner 2003] Oefner, C.; D'Arcy, A.; Mac Sweeney, A.; Pierau, S.; Gardiner, R.; Dale, G.E. High-resolution structure of human apo dipeptidyl peptidase IV/CD26 and its complex with 1-[([2-[(5-iodopyridin-2-yl)amino]-ethyl]amino)-acetyl]-2-cyano-(S)-pyrrol idine (2003), Acta Crystallogr. Sect. D, 59, 1206-1212.
[Mrestani-Klaus 2000] Mrestani-Klaus, C.; Fengler, A.; Faust, J.; Brandt, W.; Wrenger, S.; Reinhold, D.; Ansorge, S.; Neubert, K. N-terminal HIV-1 Tat nonapeptides as inhibitors of dipeptidyl peptidase IV. Conformational characterization (2000), Adv. Exp. Med. Biol., 477, 125-129.
[Kaehne 2000] Kaehne, T.; Reinhold, D.; Neubert, K.; Born, I.; Faust, J.; Ansorge, S. Signal transduction events induced or affected by inhibition of the catalytic activity of dipeptidyl peptidase IV (DP IV, CD26) (2000), Adv. Exp. Med. Biol., 477, 131-137.
[Baer 2003] Baer, J.W.; Gerhartz, B.; Hoffmann, T.; Rosche, F.; Demuth, H.U. Characterisation of human DP IV produced by a Pichia pastoris expression system (2003), Adv. Exp. Med. Biol., 524, 103-108.
[Lambeir 2003] Lambeir, A.M.; Rea, D.; Fulop, V.; Kumagai, Y.; Augustyns, K.; De Meester, I.; Haemers, A.; Scharpe, S. Exploration of the active site of dipeptidyl peptidase IV from Porphyromonas gingivalis: comparison with the human enzyme (2003), Adv. Exp. Med. Biol., 524, 29-35.
[Stoeckel-Maschek 2003] Stoeckel-Maschek, A.; Stiebitz, B.; Faust, J.; Born, I.; Kaehne, T.; Gorrell, M.D.; Neubert, K. Different inhibition mechanisms of dipeptidyl peptidase IV by tryptophan containing peptides and amides (2003), Adv. Exp. Med. Biol., 524, 69-72.
[Malik 2003] Malik, R.; Busek, P.; Mares, V.; Sevcik, J.; Kleibl, Z.; Sedo, A. Dipeptidyl peptidase-IV activity and/or structure homologues (DASH) in transformed neuroectodermal cells (2003), Adv. Exp. Med. Biol., 524, 95-102.
[Pala 2003] Pala, L.; Mannucci, E.; Pezzatini, A.; Ciani, S.; Sardi, J.; Raimondi, L.; Ognibene, A.; Cappadona, A.; Vannelli, B.G.; Rotella, C.M. Dipeptidyl peptidase-IV expression and activity in human glomerular endothelial cells (2003), Biochem. Biophys. Res. Commun., 310, 28-31.
[Leiting 2003] Leiting, B.; Pryor, K.D.; Wu, J.K.; Marsilio, F.; Patel, R.A.; Craik, C.S.; Ellman, J.A.; Cummings, R.T.; Thornberry, N.A. Catalytic properties and inhibition of proline-specific dipeptidyl peptidases II, IV and VII (2003), Biochem. J., 371, 525-532.
[Rosenblum 2003] Rosenblum, J.S.; Kozarich, J.W. Prolyl peptidases: a serine protease subfamily with high potential for drug discovery (2003), Curr. Opin. Chem. Biol., 7, 496-504.
[Durinx 2000] Durinx, C.; Lambeir, A.M.; Bosmans, E.; Falmagne, J.B.; Berghmans, R.; Haemers, A.; Scharpe, S.; De Meester, I. Molecular characterization of dipeptidyl peptidase activity in serum. Soluble CD26/dipeptidyl peptidase IV is responsible for the release of X-Pro dipeptides (2000), Eur. J. Biochem., 267, 5608-5613.
[Lorey 2003] Lorey, S.; Stockel-Maschek, A.; Faust, J.; Brandt, W.; Stiebitz, B.; Gorrell, M.D.; Kahne, T.; Mrestani-Klaus, C.; Wrenger, S.; Reinhold, D.; Ansorge, S.; Neubert, K. Different modes of dipeptidyl peptidase IV (CD26) inhibition by oligopeptides derived from the N-terminus of HIV-1 Tat indicate at least two inhibitor binding sites (2003), Eur. J. Biochem., 270, 2147-2156.
[Busek 2004] Busek, P.; Malik, R.; Sedo, A. Dipeptidyl peptidase IV activity and/or structure homologues (DASH) and their substrates in cancer (2004), Int. J. Biochem. Cell Biol., 36, 408-421.
[Rasmussen 2003] Rasmussen, H.B.; Branner, S.; Wiberg, F.C.; Wagtmann, N. Crystal structure of human dipeptidyl peptidase IV/CD26 in complex with a substrate analog (2003), Nat. Struct. Biol., 10, 19-25.
[Thoma 2003] Thoma, R.; Loffler, B.; Stihle, M.; Huber, W.; Ruf, A.; Hennig, M. Structural basis of proline-specific exopeptidase activity as observed in human dipeptidyl peptidase-IV (2003), Structure, 11, 947-959.
[Longenecker 2006] Longenecker, K.L.; Stewart, K.D.; Madar, D.J.; Jakob, C.G.; Fry, E.H.; Wilk, S.; Lin, C.W.; Ballaron, S.J.; Stashko, M.A.; Lubben, T.H.; Yong, H.; Pireh, D.; Pei, Z.; Basha, F.; Wiedeman, P.E.; von Geldern, T.W.; Trevillyan, J.M.; Stoll, V.S. Crystal structures of DPP-IV (CD26) from rat kidney exhibit flexible accommodation of peptidase-selective inhibitors (2006), Biochemistry, 45, 7474-7482.
[Sakashita 2006] Sakashita, H.; Akahoshi, F.; Kitajima, H.; Tsutsumiuchi, R.; Hayashi, Y. [(S)-gamma-(Arylamino)prolyl]thiazolidine compounds as a novel series of potent and stable DPP-IV inhibitors (2006), Bioorg. Med. Chem., 14, 3662-3671.
[Sakashita 2007] Sakashita, H.; Akahoshi, F.; Yoshida, T.; Kitajima, H.; Hayashi, Y.; Ishii, S.; Takashina, Y.; Tsutsumiuchi, R.; Ono, S. Lead optimization of [(S)-gamma-(arylamino)prolyl]thiazolidine focused on gamma-substituent: Indoline compounds as potent DPP-IV inhibitors (2007), Bioorg. Med. Chem., 15, 641-655.
[Campbell 2008] Campbell, T.B.; Broxmeyer, H.E. CD26 inhibition and hematopoiesis: a novel approach to enhance transplantation (2008), Front. Biosci., 13, 1795-1805.
[Campbell 2007b] Campbell, T.B.; Hangoc, G.; Liu, Y.; Pollok, K.; Broxmeyer, H.E. Inhibition of CD26 in human cord blood CD34+ cells enhances their engraftment of nonobese diabetic/severe combined immunodeficiency mice (2007), Stem Cells Dev., 16, 347-354.
[Christopherson 2007] Christopherson, K.W.; Paganessi, L.A.; Napier, S.; Porecha, N.K. CD26 inhibition on CD34+ or lineage- human umbilical cord blood donor hematopoietic stem cells/hematopoietic progenitor cells improves long-term engraftment into NOD/SCID/Beta2null immunodeficient mice (2007), Stem Cells Dev., 16, 355-360.
[Moore 2008] Moore, K.B.; Saudek, C.D. Therapeutic potential of dipeptidyl peptidase-IV inhibitors in patients with diabetes mellitus (2008), Am. J. Ther., 15, 484-491.
[Tang 2009] Tang, H.K.; Tang, H.Y.; Hsu, S.C.; Chu, Y.R.; Chien, C.H.; Shu, C.H.; Chen, X. Biochemical properties and expression profile of human prolyl dipeptidase DPP9 (2009), Arch. Biochem. Biophys., 485, 120-127.
[Matsuyama-Yokono 2008] Matsuyama-Yokono, A.; Tahara, A.; Nakano, R.; Someya, Y.; Nagase, I.; Hayakawa, M.; Shibasaki, M. ASP8497 is a novel selective and competitive dipeptidyl peptidase-IV inhibitor with antihyperglycemic activity (2008), Biochem. Pharmacol., 76, 98-107.
[Jost 2009] Jost, M.M.; Lamerz, J.; Tammen, H.; Menzel, C.; De Meester, I.; Lambeir, A.M.; Augustyns, K.; Scharpe, S.; Zucht, H.D.; Rose, H.; Juergens, M.; Schulz-Knappe, P.; Budde, P. In vivo profiling of DPP4 inhibitors reveals alterations in collagen metabolism and accumulation of an amyloid peptide in rat plasma (2009), Biochem. Pharmacol., 77, 228-237.
[Eckhardt 2008] Eckhardt, M.; Hauel, N.; Himmelsbach, F.; Langkopf, E.; Nar, H.; Mark, M.; Tadayyon, M.; Thomas, L.; Guth, B.; Lotz, R. 3,5-Dihydro-imidazo[4,5-d]pyridazin-4-ones: a class of potent DPP-4 inhibitors (2008), Bioorg. Med. Chem. Lett., 18, 3158-3162.
[Ammirati 2009] Ammirati, M.J.; Andrews, K.M.; Boyer, D.D.; Brodeur, A.M.; Danley, D.E.; Doran, S.D.; Hulin, B.; Liu, S.; McPherson, R.K.; Orena, S.J.; Parker, J.C.; Polivkova, J.; Qiu, X.; Soglia, C.B.; Treadway, J.L.; VanVolkenburg, M.A.; Wilder, D.C.; Piotrowski, D.W. (3,3-Difluoro-pyrrolidin-1-yl)-[(2S,4S)-(4-(4-pyrimidin-2-yl)-piperazin-1-yl)-pyrrolidin-2-yl]-methanone: a potent, selective, orally active dipeptidyl peptidase IV inhibitor (2009), Bioorg. Med. Chem. Lett., 19, 1991-1995.
[Hu 2009] Hu, C.X.; Huang, H.; Zhang, L.; Huang, Y.; Shen, Z.F.; Cheng, K.D.; Du, G.H.; Zhu, P. A new screening method based on yeast-expressed human dipeptidyl peptidase IV and discovery of novel inhibitors (2009), Biotechnol. Lett., 31, 979-984.
[Fukushima 2008b] Fukushima, H.; Hiratate, A.; Takahashi, M.; Saito-Hori, M.; Munetomo, E.; Kitano, K.; Saito, H.; Takaoka, Y.; Yamamoto, K. Synthesis and structure-activity relationships of potent 1-(2-substituted-aminoacetyl)-4-fluoro-2-cyanopyrrolidine dipeptidyl peptidase IV inhibitors (2008), Chem. Pharm. Bull., 56, 1110-1117.
[Christopher 2008] Christopher, R.; Covington, P.; Davenport, M.; Fleck, P.; Mekki, Q.A.; Wann, E.R.; Karim, A. Pharmacokinetics, pharmacodynamics, and tolerability of single increasing doses of the dipeptidyl peptidase-4 inhibitor alogliptin in healthy male subjects (2008), Clin. Ther., 30, 513-527.
[Garcia-Soria 2008] Garcia-Soria, G.; Gonzalez-Galvez, G.; Argoud, G.M.; Gerstman, M.; Littlejohn, T.W.; Schwartz, S.L.; OFarrell, A.M.; Li, X.; Cherrington, J.M.; Bennett, C.; Guler, H.P. The dipeptidyl peptidase-4 inhibitor PHX1149 improves blood glucose control in patients with type 2 diabetes mellitus (2008), Diabetes Obes. Metab., 10, 293-300.
[Dai 2008] Dai, H.; Gustavson, S.M.; Preston, G.M.; Eskra, J.D.; Calle, R.; Hirshberg, B. Non-linear increase in GLP-1 levels in response to DPP-IV inhibition in healthy adult subjects (2008), Diabetes Obes. Metab., 10, 506-513.
[Lee 2008] Lee, B.; Shi, L.; Kassel, D.B.; Asakawa, T.; Takeuchi, K.; Christopher, R.J. Pharmacokinetic, pharmacodynamic, and efficacy profiles of alogliptin, a novel inhibitor of dipeptidyl peptidase-4, in rats, dogs, and monkeys (2008), Eur. J. Pharmacol., 589, 306-314.
[Gallwitz 2008] Gallwitz, B. Saxagliptin, a dipeptidyl peptidase IV inhibitor for the treatment of type 2 diabetes (2008), IDrugs, 11, 906-917.
[Serra 2008] Serra, D.; He, Y.L.; Bullock, J.; Riviere, G.J.; Balez, S.; Schwartz, S.; Wang, Y.; Ligueros-Saylan, M.; Jarugula, V.; Dole, W.P. Evaluation of pharmacokinetic and pharmacodynamic interaction between the dipeptidyl peptidase IV inhibitor vildagliptin, glyburide and pioglitazone in patients with Type 2 diabetes (2008), Int. J. Clin. Pharmacol. Ther., 46, 349-364.
[Boschmann 2009] Boschmann, M.; Engeli, S.; Dobberstein, K.; Budziarek, P.; Strauss, A.; Boehnke, J.; Sweep, F.C.; Luft, F.C.; He, Y.; Foley, J.E.; Jordan, J. Dipeptidyl-peptidase-IV inhibition augments postprandial lipid mobilization and oxidation in type 2 diabetic patients (2009), J. Clin. Endocrinol. Metab., 94, 846-852.
[Forssmann 2008] Forssmann, U.; Stoetzer, C.; Stephan, M.; Kruschinski, C.; Skripuletz, T.; Schade, J.; Schmiedl, A.; Pabst, R.; Wagner, L.; Hoffmann, T.; Kehlen, A.; Escher, S.E.; Forssmann, W.G.; Elsner, J.; von Hoersten, S. Inhibition of CD26/dipeptidyl peptidase IV enhances CCL11/eotaxin-mediated recruitment of eosinophils in vivo (2008), J. Immunol., 181, 1120-1127.
[Connolly 2008] Connolly, B.A.; Sanford, D.G.; Chiluwal, A.K.; Healey, S.E.; Peters, D.E.; Dimare, M.T.; Wu, W.; Liu, Y.; Maw, H.; Zhou, Y.; Li, Y.; Jin, Z.; Sudmeier, J.L.; Lai, J.H.; Bachovchin, W.W. Dipeptide boronic acid inhibitors of dipeptidyl peptidase IV: determinants of potency and in vivo efficacy and safety (2008), J. Med. Chem., 51, 6005-6013.
[Thomas 2008] Thomas, L.; Eckhardt, M.; Langkopf, E.; Tadayyon, M.; Himmelsbach, F.; Mark, M. (R)-8-(3-amino-piperidin-1-yl)-7-but-2-ynyl-3-methyl-1-(4-methyl-quinazolin-2-ylmethyl)-3,7-dihydro-purine-2,6-dione (BI 1356), a novel xanthine-based dipeptidyl peptidase 4 inhibitor, has a superior potency and longer duration of action compared with oth (2008), J. Pharmacol. Exp. Ther., 325, 175-182.
[Kuehlmann 2009] Kuehlmann, U.C.; Chwieralski, C.E.; van den Brule, S.; Roecken, C.; Reinhold, D.; Welte, T.; Buehling, F. Modulation of cytokine production and silica-induced lung fibrosis by inhibitors of aminopeptidase N and of dipeptidyl peptidase-IV-related proteases (2009), Life Sci., 84, 1-11.
[Someya 2008] Someya, Y.; Tahara, A.; Nakano, R.; Matsuyama-Yokono, A.; Nagase, I.; Fukunaga, Y.; Takasu, T.; Hayakawa, M.; Shibasaki, M. Pharmacological profile of ASP8497, a novel, selective, and competitive dipeptidyl peptidase-IV inhibitor, in vitro and in vivo (2008), Naunyn Schmiedebergs Arch. Pharmacol., 377, 209-217.
[Ahren 2008b] Ahren, B. Novel combination treatment of type 2 diabetes DPP-4 inhibition + metformin (2008), Vasc. Health Risk Manag., 4, 383-394.
[Pentzien 2008] Pentzien, A.K.; Meisel, H. Transepithelial transport and stability in blood serum of angiotensin-I-converting enzyme inhibitory dipeptides (2008), Z. Naturforsch. C, 63, 451-459.
[Lim 2009] Lim, K.S.; Cho, J.Y.; Kim, B.H.; Kim, J.R.; Kim, H.S.; Kim, D.K.; Kim, S.H.; Yim, H.J.; Lee, S.H.; Shin, S.G.; Jang, I.J.; Yu, K.S. Pharmacokinetics and pharmacodynamics of LC15-0444, a novel dipeptidyl peptidase IV inhibitor, after multiple dosing in healthy volunteers (2009), Br. J. Clin. Pharmacol., 68, 883-890.
[Kajiyama 2010] Kajiyama, H.; Shibata, K.; Ino, K.; Mizutani, S.; Nawa, A.; Kikkawa, F. The expression of dipeptidyl peptidase IV (DPPIV/CD26) is associated with enhanced chemosensitivity to paclitaxel in epithelial ovarian carcinoma cells (2010), Cancer Sci., 101, 347-354.
[Vanderheyden 2009] Vanderheyden, M.; Bartunek, J.; Goethals, M.; Verstreken, S.; Lambeir, A.M.; De Meester, I.; Scharpe, S. Dipeptidyl-peptidase IV and B-type natriuretic peptide. From bench to bedside (2009), Clin. Chem. Lab. Med., 47, 248-252.
[Wang 2009] Wang, L.; Zhang, B.; Ji, J.; Li, B.; Yan, J.; Zhang, W.; Wu, Y.; Wang, X. Synthesis and evaluation of structurally constrained imidazolidin derivatives as potent dipeptidyl peptidase IV inhibitors (2009), Eur. J. Med. Chem., 44, 3318-3322.
[Al-masri 2009] Al-masri, I.M.; Mohammad, M.K.; Tahaa, M.O. Inhibition of dipeptidyl peptidase IV (DPP IV) is one of the mechanisms explaining the hypoglycemic effect of berberine (2009), J. Enzyme Inhib. Med. Chem., 24, 1061-1066.
[Diez-Torrubia 2010] Diez-Torrubia, A.; Garcia-Aparicio, C.; Cabrera, S.; De Meester, I.; Balzarini, J.; Camarasa, M.J.; Velazquez, S. Application of the dipeptidyl peptidase IV (DPPIV/CD26) based prodrug approach to different amine-containing drugs (2010), J. Med. Chem., 53, 559-572.
[Beesley 2009] Beesley, C.E.; Young, E.P.; Finnegan, N.; Jackson, M.; Mills, K.; Vellodi, A.; Cleary, M.; Winchester, B.G. Discovery of a new biomarker for the mucopolysaccharidoses (MPS), dipeptidyl peptidase IV (DPP-IV; CD26), by SELDI-TOF mass spectrometry (2009), Mol. Genet. Metab., 96, 218-224.
[Wu 2012] Wu, W.; Liu, Y.; Milo, L.J.; Shu, Y.; Zhao, P.; Li, Y.; Woznica, I.; Yu, G.; Sanford, D.G.; Zhou, Y.; Poplawski, S.E.; Connolly, B.A.; Sudmeier, J.L.; Bachovchin, W.W.; Lai, J.H. 4-Substituted boro-proline dipeptides: synthesis, characterization, and dipeptidyl peptidase IV, 8, and 9 activities (2012), Bioorg. Med. Chem. Lett., 22, 5536-5540.
[Zhang 2012] Zhang, X.; Wang, J.; Su, M.; Li, Z.; Li, J.; Li, J.; Liu, H. Discovering novel alpha-aminoacyl-containing proline derivatives with potent and selective inhibitory activity against dipeptidyl peptidase IV: design, synthesis, biological evaluation, and molecular modeling (2012), Chem. Biol. Drug Des., 80, 843-852.
[Sharma 2013] Sharma, M.; Singh, D.; Gupta, M. Synthesis and evaluation of thiouracil derivatives as dipeptidyl peptidase IV inhibitors (2013), Chem. Biol. Drug Des., 81, 257-264.
[Dimitrova 2012] Dimitrova, M.; Ivanov, I.; Todorova, R.; Stefanova, N.; Moskova-Doumanova, V.; Topouzova-Hristova, T.; Saynova, V.; Stephanova, E. Comparison of the activity levels and localization of dipeptidyl peptidase IV in normal and tumor human lung cells (2012), Tissue Cell, 44, 74-79.